References for The Mg2+/Ca2+ Uniporter (MCU) Family (TC 1.A.77)
============================================================

Balderas, E., S.H.J. Lee, N.K. Rai, D.M. Mollinedo, H.E. Duron, and D. Chaudhuri. (2024). Mitochondrial Calcium Regulation of Cardiac Metabolism in Health and Disease. Physiology (Bethesda) 39: 0.
Baughman, J.M., F. Perocchi, H.S. Girgis, M. Plovanich, C.A. Belcher-Timme, Y. Sancak, X.R. Bao, L. Strittmatter, O. Goldberger, R.L. Bogorad, V. Koteliansky, and V.K. Mootha. (2011). Integrative genomics identifies MCU as an essential component of the mitochondrial calcium uniporter. Nature 476: 341-345.
Bick, A.G., S.E. Calvo, and V.K. Mootha. (2012). Evolutionary diversity of the mitochondrial calcium uniporter. Science 336: 886.
Bigham, N.P., Z. Huang, J. Spivey, J.J. Woods, S.N. MacMillan, and J.J. Wilson. (2022). Carboxylate-Capped Analogues of Ru265 Are MCU Inhibitor Prodrugs. Inorg Chem 61: 17299-17312.
Brandt, K., D.B. Müller, J. Hoffmann, C. Hübert, B. Brutschy, G. Deckers-Hebestreit, and V. Müller. (2013). Functional production of the Na+ F1F(O) ATP synthase from Acetobacterium woodii in Escherichia coli requires the native AtpI. J. Bioenerg. Biomembr. 45: 15-23.
De Stefani, D., A. Raffaello, E. Teardo, I. Szabò, and R. Rizzuto. (2011). A forty-kilodalton protein of the inner membrane is the mitochondrial calcium uniporter. Nature 476: 336-340.
Docampo R., Moreno SN. and Plattner H. (2014). Intracellular calcium channels in protozoa. Eur J Pharmacol. 739:4-18.
Drago, I., P. Pizzo, and T. Pozzan. (2011). After half a century mitochondrial calcium in- and efflux machineries reveal themselves. EMBO. J. 30: 4119-4125.
Dubinin, M.V., E.Y. Talanov, K.S. Tenkov, V.S. Starinets, I.B. Mikheeva, M.G. Sharapov, and K.N. Belosludtsev. (2020). Duchenne muscular dystrophy is associated with the inhibition of calcium uniport in mitochondria and an increased sensitivity of the organelles to the calcium-induced permeability transition. Biochim. Biophys. Acta. Mol Basis Dis 1866: 165674.
Hicks, D.B., Z. Wang, Y. Wei, R. Kent, A.A. Guffanti, H. Banciu, D.H. Bechhofer, and T.A. Krulwich. (2003). A tenth atp gene and the conserved atpI gene of a Bacillus atp operon have a role in Mg2+ uptake. Proc. Natl. Acad. Sci. USA 100: 10213-10218.
Huang, G. and R. Docampo. (2018). The Mitochondrial Ca Uniporter Complex (MCUC) of Trypanosoma brucei Is a Hetero-oligomer That Contains Novel Subunits Essential for Ca Uptake. MBio 9:.
Huang, G. and R. Docampo. (2020). The Mitochondrial Calcium Uniporter Interacts with Subunit c of the ATP Synthase of Trypanosomes and Humans. mBio 11:.
Huang, Z. and J.J. Wilson. (2023). Structure-Activity Relationships of Metal-Based Inhibitors of the Mitochondrial Calcium Uniporter. ChemMedChem e202300106. [Epub: Ahead of Print]
Islam, M.N., G.A. Gusarova, S.R. Das, L. Li, E. Monma, M. Anjaneyulu, L. Mthunzi, S.K. Quadri, E. Owusu-Ansah, S. Bhattacharya, and J. Bhattacharya. (2022). The mitochondrial calcium uniporter of pulmonary type 2 cells determines severity of acute lung injury. Nat Commun 13: 5837.
Kadier, T., Y.G. Zhang, Y.X. Jing, Z.Y. Weng, S.S. Liao, J. Luo, K. Ding, C. Cao, R. Chen, and Q.T. Meng. (2024). MCU inhibition protects against intestinal ischemia‒reperfusion by inhibiting Drp1-dependent mitochondrial fission. Free Radic Biol Med 221: 111-124.
Kholmukhamedov, A., R. Janecke, H.J. Choo, and S.M. Jobe. (2018). The mitochondrial calcium uniporter regulates procoagulant platelet formation. J Thromb Haemost. [Epub: Ahead of Print]
Li, C., J. Sun, H. Ling, Z. Qin, X. Zhu, X. Fu, T. Li, and X. Gan. (2025). MCU regulating bone remodeling and osteogenic function through mitochondrial calcium homeostasis and oxidative stress alteration. Free Radic Biol Med 236: 87-97.
MacEwen, M.J., A.L. Markhard, M. Bozbeyoglu, F. Bradford, O. Goldberger, V.K. Mootha, and Y. Sancak. (2020). Evolutionary divergence reveals the molecular basis of EMRE dependence of the human MCU. Life Sci Alliance 3:.
Mallilankaraman, K., C. Cárdenas, P.J. Doonan, H.C. Chandramoorthy, K.M. Irrinki, T. Golenár, G. Csordás, P. Madireddi, J. Yang, M. Müller, R. Miller, J.E. Kolesar, J. Molgó, B. Kaufman, G. Hajnóczky, J.K. Foskett, and M. Madesh. (2012). MCUR1 is an essential component of mitochondrial Ca2+ uptake that regulates cellular metabolism. Nat. Cell Biol. 14: 1336-1343.
Mallilankaraman, K., P. Doonan, C. Cárdenas, H.C. Chandramoorthy, M. Müller, R. Miller, N.E. Hoffman, R.K. Gandhirajan, J. Molgó, M.J. Birnbaum, B.S. Rothberg, D.O. Mak, J.K. Foskett, and M. Madesh. (2012). MICU1 Is an Essential Gatekeeper for MCU-Mediated Mitochondrial Ca2+ Uptake that Regulates Cell Survival. Cell 151: 630-644.
Morales-Rios, E., I.N. Watt, Q. Zhang, S. Ding, I.M. Fearnley, M.G. Montgomery, M.J. Wakelam, and J.E. Walker. (2015). Purification, characterization and crystallization of the F-ATPase from Paracoccus denitrificans. Open Biol 5:.
Nemani, N., S. Shanmughapriya, and M. Madesh. (2018). Molecular regulation of MCU: Implications in physiology and disease. Cell Calcium 74: 86-93.
Nguyen, N.X., J.P. Armache, C. Lee, Y. Yang, W. Zeng, V.K. Mootha, Y. Cheng, X.C. Bai, and Y. Jiang. (2018). Cryo-EM structure of a fungal mitochondrial calcium uniporter. Nature. [Epub: Ahead of Print]
Niescier, R.F., K. Hong, D. Park, and K.T. Min. (2018). MCU Interacts with Miro1 to Modulate Mitochondrial Functions in Neuron.s. J. Neurosci. 38: 4666-4677.
O'Brien, J.E. and M.H. Meisler. (2013). Sodium channel SCN8A (Nav1.6): properties and de novo mutations in epileptic encephalopathy and intellectual disability. Front Genet 4: 213.
Oh, E.S., H.W. Ryu, Y.N. Song, M.J. Kang, Y.H. Huh, J.Y. Park, S.M. Oh, S.Y. Lee, Y.J. Park, D.Y. Kim, H. Ro, S.T. Hong, S.U. Lee, D.O. Moon, and M.O. Kim. (2023). Diplacone Isolated from Mature Fruit Induces Ferroptosis-Mediated Cell Death through Mitochondrial Ca Influx and Mitochondrial Permeability Transition. Int J Mol Sci 24:.
Oxenoid, K., Y. Dong, C. Cao, T. Cui, Y. Sancak, A.L. Markhard, Z. Grabarek, L. Kong, Z. Liu, B. Ouyang, Y. Cong, V.K. Mootha, and J.J. Chou. (2016). Architecture of the mitochondrial calcium uniporter. Nature 533: 269-273.
Ozkurede, U., S. Pakkiriswami, and J.C. Liu. (2024). MICUs protect the heart by regulating mitochondrial calcium. Trends Pharmacol Sci 45: 950-952.
Quan, X., T.T. Nguyen, S.K. Choi, S. Xu, R. Das, S.K. Cha, N. Kim, J. Han, A. Wiederkehr, C.B. Wollheim, and K.S. Park. (2015). Essential role of mitochondrial Ca2+ uniporter in the generation of mitochondrial pH gradient and metabolism-secretion coupling in insulin-releasing cells. J. Biol. Chem. 290: 4086-4096.
Raffaello, A., D. De Stefani, D. Sabbadin, E. Teardo, G. Merli, A. Picard, V. Checchetto, S. Moro, I. Szabò, and R. Rizzuto. (2013). The mitochondrial calcium uniporter is a multimer that can include a dominant-negative pore-forming subunit. EMBO. J. 32: 2362-2376.
Sancak, Y., A.L. Markhard, T. Kitami, E. Kovács-Bogdán, K.J. Kamer, N.D. Udeshi, S.A. Carr, D. Chaudhuri, D.E. Clapham, A.A. Li, S.E. Calvo, O. Goldberger, and V.K. Mootha. (2013). EMRE is an essential component of the mitochondrial calcium uniporter complex. Science 342: 1379-1382.
Soontharapirakkul, K., W. Promden, N. Yamada, H. Kageyama, A. Incharoensakdi, A. Iwamoto-Kihara, and T. Takabe. (2011). Halotolerant cyanobacterium Aphanothece halophytica contains an Na+-dependent F1F0-ATP synthase with a potential role in salt-stress tolerance. J. Biol. Chem. 286: 10169-10176.
Tsai, M.F., C.B. Phillips, M. Ranaghan, C.W. Tsai, Y. Wu, C. Willliams, and C. Miller. (2016). Dual functions of a small regulatory subunit in the mitochondrial calcium uniporter complex. Elife 5:.
Vais, H., R. Payne, U. Paudel, C. Li, and J.K. Foskett. (2020). Coupled transmembrane mechanisms control MCU-mediated mitochondrial Ca uptake. Proc. Natl. Acad. Sci. USA 117: 21731-21739.
Wang, C., R. Baradaran, and S.B. Long. (2020). Structure and Reconstitution of an MCU-EMRE Mitochondrial Ca Uniporter Complex. J. Mol. Biol. 432: 5632-5648.
Wang, H., M. Zhao, J. Chen, Y. Ren, G. Wang, W. Li, and F. Zou. (2018). Mitochondrial calcium uniporter-mediated inhibition of 1-methyl-4-phenylpyridinium ions neurotoxicity in PC12 cells. Neuroreport 29: 570-576.
Wang, X., H. Yang, W. Zhou, J. Liu, and N. Xu. (2019). Deletion of Affects ATP Synthase Function and Enhances Production of L-Valine in. J Microbiol Biotechnol 29: 1288-1298.
Wang, Y., L.H. Wu, F. Hou, Z.J. Wang, M.N. Wu, C. Hölscher, and H.Y. Cai. (2024). Mitochondrial calcium uniporter knockdown in hippocampal neurons alleviates anxious and depressive behavior in the 3XTG Alzheimer''s disease mouse model. Brain Res 149060. [Epub: Ahead of Print]
Xiao, R. and X.Z. Xu. (2009). Function and regulation of TRP family channels in C. elegans. Pflugers Arch 458: 851-860.
Xue, K., D. Wu, and Y. Qiu. (2023). Thermoporter: a new regulatory mechanism for mitochondrial calcium uniporter activity. Trends Cell Biol. 33: 182-184.
Yoo, J., M. Wu, Y. Yin, M.A. Herzik, Jr, G.C. Lander, and S.Y. Lee. (2018). Cryo-EM structure of a mitochondrial calcium uniporter. Science 361: 506-511.
Yuan, Y., C. Cao, M. Wen, M. Li, Y. Dong, L. Wu, J. Wu, T. Cui, D. Li, J.J. Chou, and B. OuYang. (2020). Structural Characterization of the N-Terminal Domain of the Mitochondrial Calcium Uniporter. ACS Omega 5: 6452-6460.
Zhang, G., L. Han, Z. Li, Y. Chen, Q. Li, S. Wang, and H. Shi. (2023). Screening of immunogenic proteins and evaluation of vaccine candidates against Mycoplasma synoviae. NPJ Vaccines 8: 121.
Zhou, J., Y. Yang, J. Tian, C. Liu, J. Chen, M. Yang, M. Zhang, Y. Duan, T. Zhang, Y. Sun, Q. Yu, Z. Xia, X. Wan, W. Duan, and S. Xu. (2025). Diquat exposure causes brainstem demyelination by upregulating the mitochondrial calcium uniporter. J Hazard Mater 492: 138063.